BtrI-Acyl-Carrier-Proteins (cpd22475) in ModelSEED biochemistry

formula HRS, charge 0; SMILES *S

Synonyms: a BtrI [glutamyl-carrier protein]

MetaCyc BtrI-Acyl-Carrier-Proteins

Formed in:
- Vistamycin + 2-H-4-G-glutamylamino-butanoyl-BtrI <=> H+ + gamma-L-Glutamyl-butirosin B + BtrI-Acyl-Carrier-Proteins (rxn23477, EC 2.3.2.-, 2.3.2.19)
Consumed in:
- ATP + L-Glutamate + BtrI-Acyl-Carrier-Proteins <=> ADP + Phosphate + L-Glutamyl-BtrI-Acyl-Carrier-Prtoeins (rxn23473, EC 6.2.1.-)